Organism: Homo sapiens
Source: HGNC, mainclass

Members (8):
CISH, SOCS1, SOCS2, SOCS3, SOCS4, SOCS5, SOCS6, SOCS7

Category: Suppressors of cytokine signaling